Pyridoxal 5'-phosphate salvage in Polaromonas sp. (strain JS666 / ATCC BAA-500)

Class: Cofactor metabolism

Sub-pathway: pyridoxal 5'-phosphate from pyridoxamine 5'-phosphate
Step 1 of 1: Pyridoxine/pyridoxamine 5'-phosphate oxidase, gene pdxH (Bpro_3559), UniProt Q126S5, EC 1.4.3.5
  pyridoxamine 5'-phosphate + O2 + H2O = pyridoxal 5'-phosphate + H2O2 + NH4(+) [RHEA:15817]
  pyridoxine 5'-phosphate + O2 = pyridoxal 5'-phosphate + H2O2 [RHEA:15149]
  Cofactors: FMN
  Function: Catalyzes the oxidation of either pyridoxine 5'-phosphate (PNP) or pyridoxamine 5'-phosphate (PMP) into pyridoxal 5'-phosphate (PLP).
  Evidence for the pathway: by sequence model

Sub-pathway: pyridoxal 5'-phosphate from pyridoxine 5'-phosphate
Step 1 of 1: Pyridoxine/pyridoxamine 5'-phosphate oxidase, gene pdxH (Bpro_3559), UniProt Q126S5, EC 1.4.3.5
  pyridoxamine 5'-phosphate + O2 + H2O = pyridoxal 5'-phosphate + H2O2 + NH4(+) [RHEA:15817]
  pyridoxine 5'-phosphate + O2 = pyridoxal 5'-phosphate + H2O2 [RHEA:15149]
  Cofactors: FMN
  Evidence for the pathway: by sequence model
